Relations of Homo sapiens ACOX3 in KEGG, through Pathway Commons
These relations were computed from reaction records, so a cited paper may support only one of the underlying steps.

ACOX3 catalyses a step that follows the step catalysed by AWAT2; GPD2; HMOX1; HMOX2; L2HGDH.
ACOX3 catalyses a step that precedes the step catalysed by AWAT2; GPD2.